Diethylnitrosamine (part 18 of 18)
Rattus norvegicus, Comparative Toxicogenomics Database, MeSH D004052

- thymoquinone inhibits the reaction [[Diethylnitrosamine affects lipid catabolic process] which results in increased abundance of Malondialdehyde], in Liver (PMID 35437842)
- thymoquinone inhibits the reaction [[Diethylnitrosamine co-treated with Carbon Tetrachloride] results in increased lipid catabolic process], in Liver (PMID 29923357)
- Acetylcysteine inhibits the reaction [[Diethylnitrosamine co-treated with 2-Acetylaminofluorene] results in increased lipid oxidation], in Liver (PMID 18404532)
- Acetylcysteine inhibits the reaction [[[Diethylnitrosamine co-treated with 2-Acetylaminofluorene] results in increased lipid oxidation] which results in increased abundance of Malondialdehyde], in Liver (PMID 18404532)
- alogliptin inhibits the reaction [[[Diethylnitrosamine co-treated with Carbon Tetrachloride] results in increased lipid oxidation] which results in increased abundance of Malondialdehyde], in Liver (PMID 33840231)
- alogliptin promotes the reaction [taxifolin inhibits the reaction [[[Diethylnitrosamine co-treated with Carbon Tetrachloride] results in increased lipid oxidation] which results in increased abundance of Malondialdehyde]], in Liver (PMID 33840231)
- [Diethylnitrosamine co-treated with 2-Acetylaminofluorene] results in increased lipid oxidation, in Liver (PMID 18404532)
- [[Diethylnitrosamine co-treated with 2-Acetylaminofluorene] results in increased lipid oxidation] which results in increased abundance of Malondialdehyde, in Liver (PMID 18404532)
- [Diethylnitrosamine co-treated with Carbon Tetrachloride] results in increased lipid oxidation, in Liver (PMID 33840231)
- [[Diethylnitrosamine co-treated with Carbon Tetrachloride] results in increased lipid oxidation] which results in increased abundance of Malondialdehyde, in Liver (PMID 33840231)
- [Diethylnitrosamine co-treated with ferric nitrilotriacetate] results in increased lipid oxidation, in Kidney (PMID 30098279)
- [[Diethylnitrosamine co-treated with ferric nitrilotriacetate] results in increased lipid oxidation] which results in increased abundance of Malondialdehyde, in Kidney (PMID 30098279)
- [Diethylnitrosamine co-treated with Thioacetamide] results in increased lipid oxidation, in Liver (PMID 28943392)
- [[Diethylnitrosamine co-treated with Thioacetamide] results in increased lipid oxidation] which results in increased abundance of Lipid Peroxides, in Liver (PMID 28943392)
- Hesperidin inhibits the reaction [[Diethylnitrosamine co-treated with ferric nitrilotriacetate] results in increased lipid oxidation], in Kidney (PMID 30098279)
- Hesperidin inhibits the reaction [[[Diethylnitrosamine co-treated with ferric nitrilotriacetate] results in increased lipid oxidation] which results in increased abundance of Malondialdehyde], in Kidney (PMID 30098279)
- Quercetin inhibits the reaction [[Diethylnitrosamine co-treated with 2-Acetylaminofluorene] results in increased lipid oxidation], in Liver (PMID 18404532)
- Quercetin inhibits the reaction [[[Diethylnitrosamine co-treated with 2-Acetylaminofluorene] results in increased lipid oxidation] which results in increased abundance of Malondialdehyde], in Liver (PMID 18404532)
- S-Adenosylmethionine inhibits the reaction [[Diethylnitrosamine co-treated with 2-Acetylaminofluorene] results in increased lipid oxidation], in Liver (PMID 18404532)
- S-Adenosylmethionine inhibits the reaction [[[Diethylnitrosamine co-treated with 2-Acetylaminofluorene] results in increased lipid oxidation] which results in increased abundance of Malondialdehyde], in Liver (PMID 18404532)
- taxifolin inhibits the reaction [[[Diethylnitrosamine co-treated with Carbon Tetrachloride] results in increased lipid oxidation] which results in increased abundance of Malondialdehyde], in Liver (PMID 33840231)
- taxifolin promotes the reaction [alogliptin inhibits the reaction [[[Diethylnitrosamine co-treated with Carbon Tetrachloride] results in increased lipid oxidation] which results in increased abundance of Malondialdehyde]], in Liver (PMID 33840231)
- [Diethylnitrosamine affects regulation of very-low-density lipoprotein particle clearance] which results in decreased lipid transport, in Liver (PMID 38369053)
- Diethylnitrosamine results in decreased lipid transport, in Blood (PMID 38369053)
- Diethylnitrosamine results in decreased lymphocyte homeostasis, in Blood (PMID 38369053)
- Diethylnitrosamine results in increased membrane lipid catabolic process, in Liver (PMID 16061884)
- O-(Chloroacetylcarbamoyl)fumagillol inhibits the reaction [Diethylnitrosamine results in increased membrane lipid catabolic process], in Liver (PMID 16061884)
- Roxithromycin inhibits the reaction [Diethylnitrosamine results in increased membrane lipid catabolic process], in Liver (PMID 16061884)
- [bisphenol A co-treated with Diethylhexyl Phthalate co-treated with Diethylnitrosamine] affects mitotic cell cycle, in Lung, Epithelial Cells (PMID 36608567)
- [bisphenol A co-treated with Diethylnitrosamine] affects mitotic cell cycle, in Lung, Epithelial Cells (PMID 36608567)
- [Diethylhexyl Phthalate co-treated with Diethylnitrosamine] affects mitotic cell cycle, in Lung, Epithelial Cells (PMID 36608567)
- Diethylnitrosamine results in increased monocyte migration into blood stream, in Blood (PMID 38369053)
- Dahuang Zhechong pill inhibits the reaction [Diethylnitrosamine results in increased necrotic cell death], in Hepatocytes (PMID 36731809)
- [Diethylnitrosamine co-treated with Carbon Tetrachloride] results in increased necrotic cell death, in Liver, Hepatocytes (PMID 29923357)
- Diethylnitrosamine results in increased necrotic cell death, in Liver (PMID 38367245)
- Diethylnitrosamine results in increased necrotic cell death, in Hepatocytes (PMID 36731809)
- [Methionine co-treated with Sorafenib] inhibits the reaction [Diethylnitrosamine results in increased necrotic cell death], in Liver (PMID 38367245)
- Plant Extracts inhibits the reaction [[Diethylnitrosamine co-treated with Carbon Tetrachloride] results in increased necrotic cell death], in Liver, Hepatocytes (PMID 29923357)
- Silymarin inhibits the reaction [[Diethylnitrosamine co-treated with Carbon Tetrachloride] results in increased necrotic cell death], in Liver, Hepatocytes (PMID 29923357)
- thymoquinone inhibits the reaction [[Diethylnitrosamine co-treated with Carbon Tetrachloride] results in increased necrotic cell death], in Liver, Hepatocytes (PMID 29923357)
- [Diethylnitrosamine co-treated with ferric nitrilotriacetate] results in increased negative regulation of glutathione peroxidase activity, in Kidney (PMID 30098279)
- Hesperidin inhibits the reaction [[Diethylnitrosamine co-treated with ferric nitrilotriacetate] results in increased negative regulation of glutathione peroxidase activity], in Kidney (PMID 30098279)
- Diethylnitrosamine results in increased negative regulation of lipid metabolic process, in Liver, Blood, Serum (PMID 38369053)
- Canrenoic Acid inhibits the reaction [[Diethylnitrosamine co-treated with Dietary Fats] results in increased negative regulation of organ growth], in Kidney (PMID 30298849)
- [Diethylnitrosamine co-treated with Dietary Fats] results in increased negative regulation of organ growth, in Liver (PMID 30298849)
- [Diethylnitrosamine co-treated with Dietary Fats] results in increased negative regulation of organ growth, in Kidney (PMID 30298849)
- Diethylnitrosamine results in increased negative regulation of phosphatidylcholine biosynthetic process, in Liver (PMID 38369053)
- Diethylnitrosamine results in increased negative regulation of phosphatidylinositol biosynthetic process, in Liver (PMID 38369053)
- Diethylnitrosamine results in increased negative regulation of phosphatidylserine biosynthetic process, in Liver (PMID 38369053)
- Diethylnitrosamine results in increased negative regulation of platelet formation, in Blood (PMID 38369053)
- [Diethylnitrosamine co-treated with ferric nitrilotriacetate] results in increased negative regulation of superoxide dismutase activity, in Kidney (PMID 30098279)
- Hesperidin inhibits the reaction [[Diethylnitrosamine co-treated with ferric nitrilotriacetate] results in increased negative regulation of superoxide dismutase activity], in Kidney (PMID 30098279)
- [Diethylnitrosamine co-treated with Phenobarbital] results in increased nitric oxide biosynthetic process, in Liver (PMID 28414157)
- Diethylnitrosamine promotes the reaction [[Sodium Fluoride results in increased abundance of Fluorides] which results in increased nitric oxide biosynthetic process], in Liver (PMID 30920066)
- Diethylnitrosamine promotes the reaction [[Sodium Fluoride results in increased abundance of Fluorides] which results in increased nitric oxide biosynthetic process], in Kidney (PMID 30920066)
- Diethylnitrosamine results in increased nitric oxide biosynthetic process, in Liver (PMID 30920066)
- Diethylnitrosamine results in increased nitric oxide biosynthetic process, in Kidney (PMID 30920066)
- Diethylnitrosamine results in increased nitric oxide biosynthetic process (PMID 30779474)
- Hesperidin inhibits the reaction [Diethylnitrosamine results in increased nitric oxide biosynthetic process] (PMID 30779474)
- myrrh resin analog inhibits the reaction [[Diethylnitrosamine co-treated with Phenobarbital] results in increased nitric oxide biosynthetic process], in Serum (PMID 28414157)
- Plant Extracts inhibits the reaction [[Diethylnitrosamine co-treated with Phenobarbital] results in increased nitric oxide biosynthetic process], in Liver (PMID 28414157)
- [Sodium Fluoride results in increased abundance of Fluorides] promotes the reaction [Diethylnitrosamine results in increased nitric oxide biosynthetic process], in Liver (PMID 30920066)
- [Sodium Fluoride results in increased abundance of Fluorides] promotes the reaction [Diethylnitrosamine results in increased nitric oxide biosynthetic process], in Kidney (PMID 30920066)
- Diethylnitrosamine results in increased phosphatidylethanolamine biosynthetic process, in Blood, Serum (PMID 38369053)
- [Diethylnitrosamine co-treated with Dietary Fats] results in increased positive regulation of adipose tissue development, in Adipose Tissue (PMID 30298849)
- [Diethylnitrosamine co-treated with 2-Acetylaminofluorene] results in increased positive regulation of apoptotic process, in Liver (PMID 20435455)
- geraniol promotes the reaction [[Diethylnitrosamine co-treated with 2-Acetylaminofluorene] results in increased positive regulation of apoptotic process], in Liver (PMID 20435455)
- [2-Acetylaminofluorene co-treated with Diethylnitrosamine] affects positive regulation of cell population proliferation, in Liver (PMID 23665045)
- Diethylnitrosamine affects positive regulation of cell population proliferation, in Liver (PMID 24012840)
- [Diethylnitrosamine co-treated with 2-Acetylaminofluorene] results in increased positive regulation of cell population proliferation, in Liver (PMID 20435455)
- [Diethylnitrosamine co-treated with Thioacetamide] results in increased positive regulation of cell population proliferation, in Liver (PMID 28943392)
- Diethylnitrosamine results in increased positive regulation of cell population proliferation, in Liver (PMID 24511000)
- Diosmin inhibits the reaction [[2-Acetylaminofluorene co-treated with Diethylnitrosamine] affects positive regulation of cell population proliferation], in Liver (PMID 23665045)
- Polyphenols inhibits the reaction [Diethylnitrosamine results in increased positive regulation of cell population proliferation], in Liver (PMID 24511000)
- Tea inhibits the reaction [Diethylnitrosamine results in increased positive regulation of cell population proliferation], in Liver (PMID 24511000)
- thymoquinone inhibits the reaction [Diethylnitrosamine affects positive regulation of cell population proliferation], in Liver (PMID 24012840)
- [Diethylnitrosamine co-treated with Thioacetamide] results in increased positive regulation of collagen biosynthetic process, in Liver (PMID 28943392)
- Diethylnitrosamine results in increased positive regulation of fatty acid biosynthetic process, in Liver (PMID 38369053)
- [Diethylnitrosamine co-treated with Thioacetamide] results in decreased positive regulation of glutathione peroxidase activity, in Liver (PMID 28943392)
- Acetylcysteine inhibits the reaction [[Diethylnitrosamine co-treated with 2-Acetylaminofluorene] results in increased positive regulation of I-kappaB phosphorylation], in Liver (PMID 18404532)
- caffeic acid phenethyl ester inhibits the reaction [[Diethylnitrosamine co-treated with 2-Acetylaminofluorene] results in increased positive regulation of I-kappaB phosphorylation], in Liver (PMID 18404532)
- [Diethylnitrosamine co-treated with 2-Acetylaminofluorene] results in increased positive regulation of I-kappaB phosphorylation, in Liver (PMID 18404532)
- S-Adenosylmethionine inhibits the reaction [[Diethylnitrosamine co-treated with 2-Acetylaminofluorene] results in increased positive regulation of I-kappaB phosphorylation], in Liver (PMID 18404532)
- Diethylnitrosamine results in increased positive regulation of inflammatory response, in Blood (PMID 38369053)
- [Diethylnitrosamine affects response to rotenone] which results in increased positive regulation of JUN kinase activity, in Liver (PMID 29458170)
- Diethylnitrosamine results in increased positive regulation of mRNA alternative polyadenylation, in Liver (PMID 37021545)
- Canrenoic Acid inhibits the reaction [[Diethylnitrosamine co-treated with Dietary Fats] results in increased positive regulation of multicellular organism growth], in Body Regions (PMID 30298849)
- [Diethylnitrosamine co-treated with Dietary Fats] results in increased positive regulation of multicellular organism growth, in Body Regions (PMID 30298849)
- [Diethylnitrosamine co-treated with Thioacetamide] results in decreased positive regulation of multicellular organism growth (PMID 28943392)
- Acetylcysteine inhibits the reaction [[Diethylnitrosamine co-treated with 2-Acetylaminofluorene] results in increased positive regulation of NF-kappaB transcription factor activity], in Liver (PMID 18404532)
- caffeic acid phenethyl ester inhibits the reaction [[Diethylnitrosamine co-treated with 2-Acetylaminofluorene] results in increased positive regulation of NF-kappaB transcription factor activity], in Liver (PMID 18404532)
- [Diethylnitrosamine co-treated with 2-Acetylaminofluorene] results in increased positive regulation of NF-kappaB transcription factor activity, in Liver (PMID 18404532)
- Quercetin inhibits the reaction [[Diethylnitrosamine co-treated with 2-Acetylaminofluorene] results in increased positive regulation of NF-kappaB transcription factor activity], in Liver (PMID 18404532)
- S-Adenosylmethionine inhibits the reaction [[Diethylnitrosamine co-treated with 2-Acetylaminofluorene] results in increased positive regulation of NF-kappaB transcription factor activity], in Liver (PMID 18404532)
- Acetylcysteine inhibits the reaction [[Diethylnitrosamine co-treated with 2-Acetylaminofluorene] results in increased positive regulation of NIK/NF-kappaB signaling], in Liver (PMID 18404532)
- Acetylcysteine inhibits the reaction [[[Diethylnitrosamine co-treated with 2-Acetylaminofluorene] results in increased positive regulation of NIK/NF-kappaB signaling] which affects the localization of RELA protein], in Liver (PMID 18404532)
- caffeic acid phenethyl ester inhibits the reaction [[Diethylnitrosamine co-treated with 2-Acetylaminofluorene] results in increased positive regulation of NIK/NF-kappaB signaling], in Liver (PMID 18404532)
- caffeic acid phenethyl ester inhibits the reaction [[[Diethylnitrosamine co-treated with 2-Acetylaminofluorene] results in increased positive regulation of NIK/NF-kappaB signaling] which affects the localization of RELA protein], in Liver (PMID 18404532)
- [Diethylnitrosamine co-treated with 2-Acetylaminofluorene] results in increased positive regulation of NIK/NF-kappaB signaling, in Liver (PMID 18404532)
- [[Diethylnitrosamine co-treated with 2-Acetylaminofluorene] results in increased positive regulation of NIK/NF-kappaB signaling] which affects the localization of RELA protein, in Liver (PMID 18404532)
- Quercetin inhibits the reaction [[Diethylnitrosamine co-treated with 2-Acetylaminofluorene] results in increased positive regulation of NIK/NF-kappaB signaling], in Liver (PMID 18404532)
- Quercetin inhibits the reaction [[[Diethylnitrosamine co-treated with 2-Acetylaminofluorene] results in increased positive regulation of NIK/NF-kappaB signaling] which affects the localization of RELA protein], in Liver (PMID 18404532)
- S-Adenosylmethionine inhibits the reaction [[Diethylnitrosamine co-treated with 2-Acetylaminofluorene] results in increased positive regulation of NIK/NF-kappaB signaling], in Liver (PMID 18404532)
- S-Adenosylmethionine inhibits the reaction [[[Diethylnitrosamine co-treated with 2-Acetylaminofluorene] results in increased positive regulation of NIK/NF-kappaB signaling] which affects the localization of RELA protein], in Liver (PMID 18404532)
- [Diethylnitrosamine co-treated with ferric nitrilotriacetate] results in increased positive regulation of prostaglandin secretion, in Serum (PMID 30098279)
- [[Diethylnitrosamine co-treated with ferric nitrilotriacetate] results in increased positive regulation of prostaglandin secretion] which results in increased secretion of Dinoprostone, in Serum (PMID 30098279)
- Hesperidin inhibits the reaction [[Diethylnitrosamine co-treated with ferric nitrilotriacetate] results in increased positive regulation of prostaglandin secretion], in Serum (PMID 30098279)
- Hesperidin inhibits the reaction [[[Diethylnitrosamine co-treated with ferric nitrilotriacetate] results in increased positive regulation of prostaglandin secretion] which results in increased secretion of Dinoprostone], in Serum (PMID 30098279)
- [Diethylnitrosamine co-treated with 2-Acetylaminofluorene] results in increased positive regulation of protein localization to membrane, in Liver (PMID 20435455)
- [[Diethylnitrosamine co-treated with 2-Acetylaminofluorene] results in increased positive regulation of protein localization to membrane] which affects the localization of RHOA protein, in Liver (PMID 20435455)
- geraniol inhibits the reaction [[Diethylnitrosamine co-treated with 2-Acetylaminofluorene] results in increased positive regulation of protein localization to membrane], in Liver (PMID 20435455)
- geraniol inhibits the reaction [[[Diethylnitrosamine co-treated with 2-Acetylaminofluorene] results in increased positive regulation of protein localization to membrane] which affects the localization of RHOA protein], in Liver (PMID 20435455)
- Diethylnitrosamine results in increased positive regulation of triglyceride biosynthetic process, in Liver, Blood, Serum (PMID 38369053)
- Diethylnitrosamine results in increased positive regulation of unsaturated fatty acid biosynthetic process, in Liver (PMID 38369053)
- 3,4,5,4'-tetramethoxystilbene inhibits the reaction [[Diethylnitrosamine co-treated with Phenobarbital] results in increased protein oxidation], in Liver (PMID 27048571)
- citral inhibits the reaction [Diethylnitrosamine results in increased protein oxidation], in Plasma (PMID 32302048)
- [Diethylnitrosamine co-treated with Phenobarbital] results in increased protein oxidation, in Liver (PMID 27048571)
- Diethylnitrosamine results in increased protein oxidation, in Lung (PMID 30423403)
- Diethylnitrosamine results in increased protein oxidation, in Plasma (PMID 32302048)
- neferine inhibits the reaction [Diethylnitrosamine results in increased protein oxidation], in Lung (PMID 30423403)
- apigenin-6,8-di-C-glycopyranoside inhibits the reaction [[Diethylnitrosamine results in increased reactive oxygen species biosynthetic process] which results in increased abundance of Reactive Oxygen Species], in Liver (PMID 32749121)
- Diethylnitrosamine results in increased reactive oxygen species biosynthetic process, in Lung (PMID 30423403)
- [Diethylnitrosamine results in increased reactive oxygen species biosynthetic process] which results in increased abundance of Reactive Oxygen Species, in Liver (PMID 32749121)
- neferine inhibits the reaction [Diethylnitrosamine results in increased reactive oxygen species biosynthetic process], in Lung (PMID 30423403)
- [Orphenadrine co-treated with Diethylnitrosamine] results in increased reactive oxygen species metabolic process, in Liver, Microsomes (PMID 23665939)
- Diethylnitrosamine affects regulation of catalase activity, in Liver (PMID 22393308)
- Plant Oils inhibits the reaction [Diethylnitrosamine affects regulation of catalase activity], in Liver (PMID 22393308)
- beta-ionone inhibits the reaction [[Diethylnitrosamine co-treated with 2-Acetylaminofluorene] affects regulation of cholesterol metabolic process], in Plasma (PMID 20435455)
- beta-ionone inhibits the reaction [[[Diethylnitrosamine co-treated with 2-Acetylaminofluorene] affects regulation of cholesterol metabolic process] which results in increased abundance of Cholesterol], in Plasma (PMID 20435455)
- [Diethylnitrosamine co-treated with 2-Acetylaminofluorene] affects regulation of cholesterol metabolic process, in Plasma (PMID 20435455)
- [[Diethylnitrosamine co-treated with 2-Acetylaminofluorene] affects regulation of cholesterol metabolic process] which results in increased abundance of Cholesterol, in Plasma (PMID 20435455)
- Diethylnitrosamine affects regulation of superoxide dismutase activity, in Liver (PMID 22393308)
- Plant Oils inhibits the reaction [Diethylnitrosamine affects regulation of superoxide dismutase activity], in Liver (PMID 22393308)
- Diethylnitrosamine affects regulation of very-low-density lipoprotein particle clearance, in Liver (PMID 38369053)
- [Rotenone results in decreased response to organonitrogen compound] which results in decreased susceptibility to Diethylnitrosamine, in Liver (PMID 29458170)
- Diethylnitrosamine affects response to oxidative stress, in Liver (PMID 22393308)
- Plant Oils inhibits the reaction [Diethylnitrosamine affects response to oxidative stress], in Liver (PMID 22393308)
- Diethylnitrosamine affects response to rotenone, in Liver (PMID 29458170)
- [Diethylnitrosamine affects response to rotenone] which results in decreased expression of GRM5 protein, in Liver (PMID 29458170)
- [Diethylnitrosamine affects response to rotenone] which results in decreased expression of MKI67 protein, in Liver (PMID 29458170)
- [Diethylnitrosamine affects response to rotenone] which results in increased expression of CASP3 protein modified form, in Liver (PMID 29458170)
- Diethylnitrosamine results in increased serotonin biosynthetic process, in Serum (PMID 27565560, 29698782)
- Diethylnitrosamine results in increased sphingomyelin biosynthetic process, in Blood, Serum (PMID 38369053)
- 3,4,5,4'-tetramethoxystilbene promotes the reaction [[Diethylnitrosamine co-treated with Phenobarbital] results in decreased superoxide dismutase activity], in Liver (PMID 27048571)
- [Carbon Tetrachloride co-treated with Diethylnitrosamine] results in decreased superoxide dismutase activity, in Liver (PMID 28935427)
- [Diethylnitrosamine co-treated with Carbon Tetrachloride] results in decreased superoxide dismutase activity, in Liver (PMID 29923357)
- [Diethylnitrosamine co-treated with Phenobarbital] results in decreased superoxide dismutase activity, in Liver (PMID 27048571, 28414157)
- Diethylnitrosamine promotes the reaction [[Sodium Fluoride results in increased abundance of Fluorides] which results in decreased superoxide dismutase activity], in Liver (PMID 30920066)
- Diethylnitrosamine results in decreased superoxide dismutase activity, in Liver (PMID 28804948, 30920066, 35437842)
- Diethylnitrosamine results in decreased superoxide dismutase activity, in Lung (PMID 30423403)
- Diethylnitrosamine results in decreased superoxide dismutase activity, in Kidney (PMID 30920066)
- Hesperidin inhibits the reaction [[Carbon Tetrachloride co-treated with Diethylnitrosamine] results in decreased superoxide dismutase activity], in Liver (PMID 28935427)
- myrrh resin analog inhibits the reaction [[Diethylnitrosamine co-treated with Phenobarbital] results in decreased superoxide dismutase activity], in Serum (PMID 28414157)
- neferine inhibits the reaction [Diethylnitrosamine results in decreased superoxide dismutase activity], in Lung (PMID 30423403)
- Plant Extracts inhibits the reaction [[Diethylnitrosamine co-treated with Carbon Tetrachloride] results in decreased superoxide dismutase activity], in Liver (PMID 29923357)
- Plant Extracts inhibits the reaction [[Diethylnitrosamine co-treated with Phenobarbital] results in decreased superoxide dismutase activity], in Liver (PMID 28414157)
- Plant Extracts inhibits the reaction [Diethylnitrosamine results in decreased superoxide dismutase activity], in Liver (PMID 28804948)
- Silymarin inhibits the reaction [[Diethylnitrosamine co-treated with Carbon Tetrachloride] results in decreased superoxide dismutase activity], in Liver (PMID 29923357)
- [Sodium Fluoride results in increased abundance of Fluorides] promotes the reaction [Diethylnitrosamine results in decreased superoxide dismutase activity], in Liver (PMID 30920066)
- [Sodium Fluoride results in increased abundance of Fluorides] promotes the reaction [Diethylnitrosamine results in decreased superoxide dismutase activity], in Kidney (PMID 30920066)
- thymoquinone inhibits the reaction [[Diethylnitrosamine co-treated with Carbon Tetrachloride] results in decreased superoxide dismutase activity], in Liver (PMID 29923357)
- thymoquinone inhibits the reaction [Diethylnitrosamine results in decreased superoxide dismutase activity], in Liver (PMID 35437842)
- Diethylnitrosamine results in increased triglyceride biosynthetic process, in Serum (PMID 28804948, 31129132)
- Fluorouracil inhibits the reaction [Diethylnitrosamine results in increased triglyceride biosynthetic process], in Serum (PMID 31129132)
- Plant Extracts inhibits the reaction [Diethylnitrosamine results in increased triglyceride biosynthetic process], in Serum (PMID 28804948)
- zolmitriptan inhibits the reaction [Diethylnitrosamine results in increased triglyceride biosynthetic process], in Serum (PMID 31129132)
- [Diethylnitrosamine co-treated with ferric nitrilotriacetate] results in decreased urate metabolic process, in Serum (PMID 30098279)
- [[Diethylnitrosamine co-treated with ferric nitrilotriacetate] results in decreased urate metabolic process] which results in increased abundance of Urea, in Serum (PMID 30098279)
- Hesperidin inhibits the reaction [[Diethylnitrosamine co-treated with ferric nitrilotriacetate] results in decreased urate metabolic process], in Serum (PMID 30098279)
- Hesperidin inhibits the reaction [[[Diethylnitrosamine co-treated with ferric nitrilotriacetate] results in decreased urate metabolic process] which results in increased abundance of Urea], in Serum (PMID 30098279)
- Diethylnitrosamine promotes the reaction [[Sodium Fluoride results in increased abundance of Fluorides] which results in increased urea cycle], in Serum (PMID 30920066)
- Diethylnitrosamine results in increased urea cycle, in Serum (PMID 30920066)
- [Sodium Fluoride results in increased abundance of Fluorides] promotes the reaction [Diethylnitrosamine results in increased urea cycle], in Serum (PMID 30920066)
- [Phenobarbital co-treated with Diethylnitrosamine] affects urea metabolic process, in Serum (PMID 35113675)
- [[Phenobarbital co-treated with Diethylnitrosamine] affects urea metabolic process] which results in increased abundance of Urea, in Serum (PMID 35113675)
- piperlongumine inhibits the reaction [[[Phenobarbital co-treated with Diethylnitrosamine] affects urea metabolic process] which results in increased abundance of Urea], in Serum (PMID 35113675)
